Type: complex
Organism: Homo sapiens

Curated causal relations that act on it:
1. NXF3 (Nuclear RNA export factor 3) is a component of [this complex].
  Evidence (PMID 23754955; Homo sapiens): The highly conserved, Nxf/Nxt (TAP/p15) RNA nuclear export pathway is important for export of most mRNAs from the nucleus, by interacting with mRNAs and promoting their passage through nuclear pores.
2. NXT1 (NTF2-related export protein 1) is a component of [this complex].
  Evidence (PMID 23754955; Homo sapiens): The highly conserved, Nxf/Nxt (TAP/p15) RNA nuclear export pathway is important for export of most mRNAs from the nucleus, by interacting with mRNAs and promoting their passage through nuclear pores.

Regulated entity: NXF3-NXT1 mRNA nuclear export factor complex
Identifier: SIGNOR-C618
Members: NXF3, NXT1